Pathway figure: A) Schematic description of the EDL formation and effect on CO2 reduction
Paper: Electrolyte-Guided
Selectivity Unlocks Pathway Control
in Electrochemical Olefin Functionalization. Daniel Gordon-Levitan, et al. J Am Chem Soc. 2026 Apr 01;148(14). PMC13088248, F1

Caption: A) Schematic description of the EDL formation and effect on CO2 reduction. B) and C) Examples of electrolyte impact on reaction pathways in organic electrosynthesis. D) This work – optimized condition for electrolyte-induced selective linear and branch olefin coupling. aisolated yields
